MNXR156146: Endotoxin Synthesis phosphotransferase n C16 1

Reaction: Core oligosaccharide lipid A with 1' diphosphate (MNXM1092724) + 1,2-Diacyl-sn-glycerol (dihexadec-9-enoyl, n-C16:1) (MNXM3774) = Core oligosaccharide lipid A (MNXM47647) + 1,2-dihexadec-9-enoyl-sn-glycerol 3-phosphate (MNXM90510)
Not balanced or not checked.
Compounds:
- Core oligosaccharide lipid A with 1' diphosphate (MNXM1092724; biggM:colipaF)
- 1,2-Diacyl-sn-glycerol (dihexadec-9-enoyl, n-C16:1) (MNXM3774; biggM:12dgr161), C35H64O5, charge 0, SMILES CCCCCCC=CCCCCCCCC(=O)OCC(CO)OC(=O)CCCCCCCC=CCCCCCC
- Core oligosaccharide lipid A (MNXM47647; biggM:colipa), C176H307N2O100P4, charge -7, SMILES CCCCCCCCCCCCCC(=O)OC(CCCCCCCCCCC)CC(=O)OC1C(NC(=O)CC(CCCCCCCCCCC)OC(=O)CCCCCCCCCCC)C(OCC2OC(OP(=O)([O-])O)C(NC(=O)CC(O)CCCCCCCCCCC)C(OC(=O)CC(O)CCCCCCCCCCC)C2O)OC(COC2(C(=O)[O-])CC(OC3(C(=O)[O-])CC(OC4(C(=O)[O-])CC(O)C(O)C(C(O)CO)O4)C(OC4OC(C)C(O)C(O)C4O)C(C(O)CO)O3)C(OC3OC(C(O)CO)C(OP(=O)([O-])O)C(OC4OC(C(O)COC5OC(C(O)CO)C(O)C(O)C5O)C(OP(=O)([O-])O)C(OC5OC(COC6OC(CO)C(O)C(O)C6O)C(O)C(OC6OC(CO)C(O)C(O)C6OC6OC(COC7OC(C(O)CO)C(O)C(O)C7O)C(O)C(O)C6O)C5O)C4O)C3O)C(C(O)CO)O2)C1OP(=O)([O-])O
- 1,2-dihexadec-9-enoyl-sn-glycerol 3-phosphate (MNXM90510; biggM:pa161), C35H64O8P, charge -1, SMILES CCCCCCC=CCCCCCCCC(=O)OCC(COP(=O)([O-])O)OC(=O)CCCCCCCC=CCCCCCC

The same reaction in each source database:
- BiGG EDTXSCOF161 (Endotoxin Synthesis phosphotransferase n C16 1): 1,2-Diacyl-sn-glycerol (dihexadec-9-enoyl, n-C16:1) + Core oligosaccharide lipid A with 1' diphosphate  C161H260N2O91P5 = Core oligosaccharide lipid A + 1,2-dihexadec-9-enoyl-sn-glycerol 3-phosphate
